T 0070907
Rattus norvegicus, Comparative Toxicogenomics Database, MeSH C458508

Interactions in context:
- T 0070907 inhibits the reaction [Rosmarinic Acid affects the expression of CRP protein] (PMID 28744220)
- T 0070907 inhibits the reaction [Rosmarinic Acid affects the expression of IL6 protein] (PMID 28744220)
- T 0070907 inhibits the reaction [[Rosiglitazone binds to and results in increased activity of PPARG protein] which results in decreased expression of MBP mRNA] (PMID 18543250)
- T 0070907 binds to and results in decreased activity of PPARG protein (PMID 18543250)
- [T 0070907 binds to PPARG protein] which results in decreased susceptibility to Rosiglitazone (PMID 18455351)
- T 0070907 inhibits the reaction [Pioglitazone affects the expression of PPARG mRNA] (PMID 28744220)
- T 0070907 inhibits the reaction [Pioglitazone affects the expression of PPARG protein] (PMID 28744220)
- T 0070907 inhibits the reaction [Rosiglitazone results in increased expression of PPARG protein] (PMID 18455351)
- T 0070907 inhibits the reaction [Rosmarinic Acid affects the expression of PPARG mRNA] (PMID 28744220)
- T 0070907 inhibits the reaction [Rosmarinic Acid affects the expression of PPARG protein] (PMID 28744220)
- T 0070907 inhibits the reaction [[sodium arsenite co-treated with lead acetate co-treated with Cadmium Chloride] results in decreased expression of PPARG protein] (PMID 24481447)
- T 0070907 inhibits the reaction [[sodium arsenite co-treated with lead acetate co-treated with Cadmium Chloride] results in increased phosphorylation of PPARG protein] (PMID 24481447)
- T 0070907 inhibits the reaction [Pioglitazone affects the expression of RELA mRNA] (PMID 28744220)
- T 0070907 inhibits the reaction [Pioglitazone affects the expression of RELA protein] (PMID 28744220)
- T 0070907 inhibits the reaction [Rosmarinic Acid affects the expression of RELA mRNA] (PMID 28744220)
- T 0070907 inhibits the reaction [Rosmarinic Acid affects the expression of RELA protein] (PMID 28744220)
- T 0070907 inhibits the reaction [Rosmarinic Acid affects the expression of TNF protein] (PMID 28744220)

Effects on cell and tissue processes:
- T 0070907 inhibits the reaction [bisphenol A results in increased apoptotic process], in Insulin-Secreting Cells, Cell Line, Tumor (PMID 35563431)
- T 0070907 inhibits the reaction [Pioglitazone results in decreased apoptotic process], in Myocytes, Cardiac (PMID 28744220)
- T 0070907 inhibits the reaction [Rosmarinic Acid results in decreased apoptotic process], in Myocytes, Cardiac (PMID 28744220)
- T 0070907 results in increased negative regulation of cell population proliferation, in Neuroglia, Cell Line, Tumor (PMID 32668280)
